Pumping the breaks on B cell development
Pumping the breaks on B cell development. Stephen Desiderio. J Exp Med. 2016 Feb 8;213(2):140-140. PMC4749929, F2

RAG-induced DSBs trigger a signalling pathway that culminates in the suppression of pre–BCR signals by the transcriptional repressor SPIC.

Possible Homo sapiens genes, matched automatically to the figure's text: SYK, BLNK, ATM, SPIC, IRF4
Possible Mus musculus genes, matched automatically to the figure's text: Syk, Blnk, Igk-V, Atm, Spic, Irf4
